Pathway figure: Sarcopenia and Vitamin D Deficiency in Patients with Crohn’s Disease: Pathological Conditions That Should Be Linked Together
Paper: Sarcopenia and Vitamin D Deficiency in Patients with Crohn’s Disease: Pathological Conditions That Should Be Linked Together. Francesco Palmese, et al. Nutrients. 2021 Apr;13(4):1378. PMC8074054, F1
Candidate Homo sapiens genes, from OCR of the figure and alias matching: TNF, IL16, IGF1

Caption: Different mechanisms are involved in the pathogenesis of sarcopenia in patients with CD. The combined effect of inflammatory cytokines (e.g., TNF-α, IL-6) in determining increased muscle protein degradation, through NF-KB and increased Myostatin activity, are here summarized. By reducing IGF-1 and its related intracellular signal pathway, along with the decreased amino acid absorption also due to therapeutic interventions, chronic inflammation determines a diminished protein synthesis. Abbreviations: TNF-α: tumor necrosis factor Alfa; IL-6: interleukin 6; PI3K: phosphatidylinositol-3-kinase; AKT: protein kinase B; mTORC1: mammalian target of rapamycin complex; IGF-1: Insulin-Like Growth Factor-1; NF-KB: Nuclear Factor Kappa B.
